Organism: Homo sapiens
Source: UniProt tissue, tissue

Members (5):
- AIFM2, IDO1, MVP, TP53, VTCN1

Category: Most normal tissues